MNXR202811: reaction in the MetaNetX namespace

Reaction: 2-oxoglutarate (MNXM1368744) + [2-(trimethylamino)ethyl]phosphonate (MNXM6076) + O2 (MNXM735438) = CO2 (MNXM13) + 2-(trimethylamino)-vinylphosphonate (MNXM1409540) + succinate (MNXM25) + H2O (WATER)
Mass and charge balanced.
Compounds:
- 2-oxoglutarate (MNXM1368744; chebi:16810), C5H4O5, charge -2, SMILES O=C([O-])CCC(=O)C(=O)[O-]
- [2-(trimethylamino)ethyl]phosphonate (MNXM6076; chebi:149625), C5H14NO3P, charge 0, SMILES C[N+](C)(C)CCP(=O)([O-])O
- O2 (MNXM735438; chebi:15379), O2, charge 0, SMILES O=O
- CO2 (MNXM13; chebi:16526), CO2, charge 0, SMILES O=C=O
- 2-(trimethylamino)-vinylphosphonate (MNXM1409540; chebi:228268), C5H12NO3P, charge 0, SMILES C[N+](C)(C)/C=C/P(=O)([O-])O
- succinate (MNXM25; chebi:30031), C4H4O4, charge -2, SMILES O=C([O-])CCC(=O)[O-]
- H2O (WATER; mnx:WATER), H2O, charge 0, SMILES [H]O[H]

The same reaction in each source database:
- Rhea 78295: [2-(trimethylamino)ethyl]phosphonate + 2-oxoglutarate + O2 = 2-(trimethylamino)-vinylphosphonate + succinate + CO2 + H2O
